Ligand: Prl8a8
Organism: Mus musculus
Protein name: Prolactin-8A8

Receptors in cell-cell communication lists:
- Prlr (Prolactin receptor): listed by CellTalkDB; PMID 28245452